Curated chemical-gene interactions, Comparative Toxicogenomics Database
Organism: Mus musculus

Interactions in context:
- CAT protein inhibits the reaction [[the compound analog co-treated with Cobalt analog] results in decreased expression of PDCD4 protein] (PMID 23758151)
- CAT protein inhibits the reaction [[[the compound co-treated with Cobalt] results in increased localization of NFE2L2 protein] which results in increased expression of NQO1 mRNA] (PMID 20528745)
- Acetylcysteine inhibits the reaction [[the compound co-treated with Cobalt] results in increased localization of and results in increased activity of JUN protein] (PMID 19747498)
- [the compound co-treated with Cobalt] results in increased localization of and results in increased activity of JUN protein (PMID 19747498)
- Acetylcysteine inhibits the reaction [[the compound co-treated with Cobalt] results in increased phosphorylation of and results in increased activity of MAPK1 protein] (PMID 19747498)
- [the compound co-treated with Cobalt] results in increased phosphorylation of and results in increased activity of MAPK1 protein (PMID 19747498)
- Acetylcysteine inhibits the reaction [[the compound co-treated with Cobalt] results in increased phosphorylation of and results in increased activity of MAPK3 protein] (PMID 19747498)
- [the compound co-treated with Cobalt] results in increased phosphorylation of and results in increased activity of MAPK3 protein (PMID 19747498)
- [the compound analog co-treated with Cobalt analog] results in increased expression of MIR21 mRNA (PMID 23758151)
- [the compound co-treated with Cobalt] results in increased localization of NFE2L2 protein (PMID 20528745)
- [[the compound co-treated with Cobalt] results in increased localization of NFE2L2 protein] which results in increased expression of NQO1 mRNA (PMID 20528745)
- Acetylcysteine inhibits the reaction [[the compound analog co-treated with Cobalt analog] results in decreased expression of PDCD4 protein] (PMID 23758151)
- [the compound analog co-treated with Cobalt analog] results in decreased expression of PDCD4 protein (PMID 23758151)
- U 0126 inhibits the reaction [[the compound analog co-treated with Cobalt analog] results in decreased expression of PDCD4 protein] (PMID 23758151)
- [the compound co-treated with Cobalt] results in increased localization of and results in increased activity of RELA protein (PMID 19747498)

Compound: tungsten carbide (MeSH C002802)
